Regulon: MetR regulon
Organism: Pseudomonas aeruginosa PAO1
Source: RegPrecise 3
Regulator type: Transcription factor
Regulation mode: repressor (activator)
Size: 3 genes in 3 operons
Method: comparative genomics reconstruction; positions are relative to the first gene's start codon
Biological process: Methionine biosynthesis
Effector: Homocysteine
Regulator family: LysR
Regulator locus tag: PA3587
Regulog: MetR - Pseudomonadaceae

Regulated operons:
- metH. Sites: AATGAGCCAGACTCATT at -258 (score 5); CTTGAATGAAATTCATG at -95 (score 5). Genes: metH (PA1843): 5-methyltetrahydrofolate--homocysteine methyltransferase, B12-dependent (EC 2.1.1.13).
- metR. Site: TATGAGACAAACTCAAC at -59 (score 4.9). Genes: metR (PA3587): Homocysteine-responsive transcriptional regulator of methionine metabolism, LysR family.
- metE. Site: ATTGAGTTTGTCTCATG at -69 (score 5.3). Genes: metE (PA1927): 5-methyltetrahydropteroyltriglutamate--homocysteine methyltransferase (EC 2.1.1.14).
